LINC01701 (Homo sapiens): relations recorded in Comparative Toxicogenomics Database

LINC01701 is affected by S-(1,2-dichlorovinyl)-L-cysteine [PMID 35811015].